Causal activity model. Organism: Danio rerio.

1. activity of adamtsl4 [PMID 38891949]
   is causally upstream of or within camera-type eye morphogenesis [PMID 38891949]
2. activity of cpamd8 [PMID 38891949]
   is causally upstream of or within camera-type eye morphogenesis [PMID 38891949]

Gene products: adamtsl4, cpamd8

Model: Camera-type eye morphogenesis enabled by adamtsl4 and cpamd8 Drer